Relations of Homo sapiens LARGE1 in Comparative Toxicogenomics Database, through Pathway Commons
This database curates links between chemicals and genes. Its gene-to-gene pairs are inferred by rule, often only because both genes are linked to the same chemical, so the cited papers may not show a direct effect.

LARGE1 has its expression controlled by TGFB1 [PMID 30165855].
LARGE1 is affected by 17beta-estradiol [PMID 30165855]; 4,4'-sulfonyldiphenol [PMID 31601247]; N(alpha)-methyl-L-tryptophan [PMID 31054353]; N-methyl-4-phenylpyridinium [PMID 24810058]; O-methyleugenol [PMID 32234424]; aflatoxin B1 [PMID 19770486, 20106945, 21641981, 22100608, 27153756]; aristolochic acid A [PMID 33212167]; benzo[a]pyrene [PMID 19770486, 20064835, 20106945, 21632981, 21715664, 22316170 and 2 more]; benzo[a]pyrene diol epoxide I [PMID 26238291]; bisphenol A [PMID 31601247]; butanal [PMID 26079696]; cadmium atom [PMID 23369406]; cisplatin [PMID 27392435]; cyclosporin A [PMID 25562108]; doxorubicin [PMID 29803840]; fonofos [PMID 22847954]; fulvestrant [PMID 31601247]; menadione [PMID 20044591]; parathion [PMID 22847954]; rotenone [PMID 29955902]; silicon dioxide [PMID 25895662]; sodium arsenite [PMID 22714537, 28589171]; sunitinib [PMID 31533062]; temozolomide [PMID 31758290]; terbufos [PMID 22847954].
LARGE1 is affected by testosterone [PMID 33359661]; urethane [PMID 28818685]; valproic acid [PMID 23179753, 25979313]; venlafaxine hydrochloride [PMID 16341940].